Pathway: glycerol degradation via glycerol kinase pathway
Organism: Streptomyces griseus

Class: Polyol metabolism

Sub-pathway: sn-glycerol 3-phosphate from glycerol
Step 1 of 1: Glycerol kinase, gene glpK, UniProt P25013, EC 2.7.1.30
  glycerol + ATP = sn-glycerol 3-phosphate + ADP + H(+) [RHEA:21644]
  Regulation: Inhibited by fructose 1,6-bisphosphate (FBP).
  Function: Key enzyme in the regulation of glycerol uptake and metabolism. Catalyzes the phosphorylation of glycerol to yield sn-glycerol 3-phosphate (By similarity).
